Dichloroarcyriaflavin A (cpd20947) in ModelSEED biochemistry

formula C20H9Cl2N3O2, charge 0, mass 393.0; SMILES O=C1NC(=O)c2c1c1c3cccc(Cl)c3[nH]c1c1[nH]c3c(Cl)cccc3c21; InChIKey ZGCSNRKSJLVANE-UHFFFAOYSA-N

Synonyms: Rebeccamycin aglycon; dichloro-arcyriaflavin A; rebeccamycin aglycone

KEGG C19699; MetaCyc CPD-11755; ChEBI 330772

Formed in:
- 4 NADH + 4 O2 + 6 H+ + 3,4-Bis(7-chloroindol-3-yl)pyrrole-2,5-dicarboxylate => 6 H2O + 4 NAD + 2 CO2 + Dichloroarcyriaflavin A (rxn16411, EC 1.13.12.17)
- H2O + 4'-O-Demethylrebeccamycin <=> beta-D-Glucose + Dichloroarcyriaflavin A (rxn16412, EC 4.3.3.5)
Consumed in:
- D-Glucose + Dichloroarcyriaflavin A <=> H2O + 4'-O-Demethylrebeccamycin (rxn46459, EC 4.3.3.5)